Mybl2 (MGI:MGI:101785)
GO-CAM causal activity model. Organism: Mus musculus.

Annotated activities:
- Mybl2 acts causally upstream of or within mitotic spindle assembly [direct assay: PMID 18548008]
- Mybl2 acts causally upstream of or within cellular response to leukemia inhibitory factor [expression pattern: PMID 20439489]
Other statements:
- Mybl2 (located in nucleus) [direct assay: PMID 11114719]
- Mybl2 (part of Myb complex) [direct assay: PMID 18548008]